Ligand: TDGF1P3
Organism: Homo sapiens

Receptors in cell-cell communication lists:
ACVR2A (Activin receptor type-2A): listed by NicheNet v2